The putative mechanism involved in the transdifferentiation from SESCs to CECs
Coordinated microRNA/mRNA expression profiles reveal a putative mechanism of corneal epithelial cell transdifferentiation from skin epidermal stem cells. Yanjie Guo, et al. Int J Mol Med. 2018 Feb;41(2):877-887. PMC5752239, F9

Schematic representation of the putative mechanism involved in the transdifferentiation from SESCs to CECs. The homeostasis of CECs is maintained by stabilized high PAX6 expression, which can inhibit the Wnt/β-catenin signaling pathway. The inhibitory effect of PAX6 may be enhanced by NEUROD1 and DOCK9. In SESCs, the expression of PAX6 is inhibited by miR-10b and the Wnt/β-catenin signaling pathway together. PAX6, miR-10b and the Wnt/β-catenin signaling pathway are the critical factors that predominate the transdifferentiate process. CECs, corneal epithelial cells;SESCs, skin epidermal stem cells; DOCK9, dedicator of cytokinesis 9; NEUROD1, neuronal differentiation 1; miR/miRNA, microRNA; PAX6, paired box protein Pax-6; DKK2, Dickkopf-related protein 2; sFRP, secreted frizzled-related protein.

Candidate Homo sapiens genes, from OCR of the figure and alias matching: PAX6, NEUROD1, DKK1, DOCK9, CTNNB1
Candidate Mus musculus genes, from OCR of the figure and alias matching: Pax6, Neurod1, Dkk1, Dock9, Ctnnb1
